# BMP1
Organism: Homo sapiens
Protein name: Bone morphogenetic protein 1

Receptors in cell-cell communication lists:
1. BMPR1A (Bone morphogenetic protein receptor type-1A): listed by CellTalkDB, LIANA consensus, NicheNet v2; PMID 15621726
2. BMPR1B (Bone morphogenetic protein receptor type-1B): listed by CellTalkDB, LIANA consensus, NicheNet v2; PMID 15621726
3. BMPR2 (Bone morphogenetic protein receptor type-2): listed by CellTalkDB, LIANA consensus, NicheNet v2; PMID 15621726
4. ADRA1A (Alpha-1A adrenergic receptor): listed by NicheNet v1, Qiao 2014; predicted